4-hydroxy-3-polyprenylbenzoate decarboxylase
Rhea reaction RHEA:27778

Enzyme classification: EC 4.1.1.98, 4-hydroxy-3-polyprenylbenzoate decarboxylase
Equation: 4-hydroxy-3-(all-trans-octaprenyl)benzoate + H(+) = 2-all-trans-octaprenylphenol + CO2
Left side:
- 4-hydroxy-3-(all-trans-octaprenyl)benzoate [4-hydroxy-3-octaprenylbenzoate]: CHEBI:1617; formula C47H69O3, charge -1; SMILES CC(C)=CCC/C(C)=C/CC/C(C)=C/CC/C(C)=C/CC/C(C)=C/CC/C(C)=C/CC/C(C)=C/CC/C(C)=C/Cc1cc(C(=O)[O-])ccc1O
- H(+) [hydron]: CHEBI:15378; formula H, charge 1; SMILES [H+]
Right side:
- 2-all-trans-octaprenylphenol [2-octaprenylphenol]: CHEBI:40407; formula C46H70O, charge 0; SMILES CC(C)=CCC/C(C)=C/CC/C(C)=C/CC/C(C)=C/CC/C(C)=C/CC/C(C)=C/CC/C(C)=C/CC/C(C)=C/Cc1ccccc1O
- CO2 [carbon dioxide]: CHEBI:16526; formula CO2, charge 0; SMILES O=C=O
Reaction SMILES (left to right): CC(C)=CCC/C(C)=C/CC/C(C)=C/CC/C(C)=C/CC/C(C)=C/CC/C(C)=C/CC/C(C)=C/CC/C(C)=C/CC1=C(O)C=CC(C(=O)[O-])=C1.[H+]>>CC(C)=CCC/C(C)=C/CC/C(C)=C/CC/C(C)=C/CC/C(C)=C/CC/C(C)=C/CC/C(C)=C/CC/C(C)=C/CC1=C(O)C=CC=C1.O=C=O
Status: approved, chemically balanced.
Gene Ontology function: GO:0008694 4-hydroxy-3-polyprenylbenzoate decarboxylase activity
Cross-references: EcoCyc 3-OCTAPRENYL-4-OHBENZOATE-DECARBOX-RXN; MetaCyc 3-OCTAPRENYL-4-OHBENZOATE-DECARBOX-RXN; KEGG R04986
Specific form of: a 4-hydroxy-3-(all-trans-polyprenyl)benzoate + H(+) = a 2-(all-trans-polyprenyl)phenol + CO2 (RHEA:41680)

Literature: PMID:26443765, PMID:782527
